iCHOv1_DG44: Keratan sulfate biosynthesis
Organism: Cricetulus griseus
41 reactions and 16 genes.
The model file names no subsystems; reactions are grouped by the subsystem or pathway that their identifiers have in BiGG, VMH, KEGG or MetaCyc, so a group may be only a fragment of its pathway.

1. Beta-galactoside alpha-2,3-sialyltransferase (core 2) (S23T2g)
   CMP-N-acetylneuraminate + Core2 g → CMP + H+ + Keratan sulfate II biosynthesis, precursor 1  (golgi apparatus)
   Genes: St3gal4 or LOC100754088 or St3gal2
   MetaNetX MNXR104123

2. Beta-N-acetylglucosaminylglycopeptide beta-1,4-galactosyltransferase, Golgi (G14T2g)
   Keratan sulfate II biosynthesis, precursor 1 + UDPgalactose → H+ + Keratan sulfate II biosynthesis, precursor 2 + UDP  (golgi apparatus)
   Genes: B4galt5 or B4galt1 or B4galt3 or B4galt2
   MetaNetX MNXR99814

3. N-acetyllactosaminide beta-1,3-N-acetylglucosaminyltransferase, Golgi apparatus (AG13T1g)
   Keratan sulfate II biosynthesis, precursor 2 + UDP-N-acetyl-D-glucosamine → H+ + Keratan sulfate II biosynthesis, precursor 3 + UDP  (golgi apparatus)
   Genes: B3gnt2 or B3gnt4 or B4gat1 or B3gnt7 or B3gntl1 or B3gnt3 or 103161689 or B3gnt8
   MetaNetX MNXR95515

4. Beta-N-acetylglucosaminylglycopeptide beta-1,4-galactosyltransferase, Golgi (G14T3g)
   Keratan sulfate II biosynthesis, precursor 3 + UDPgalactose → H+ + Keratan sulfate II biosynthesis, precursor 4 + UDP  (golgi apparatus)
   Genes: B4galt5 or B4galt1 or B4galt3 or B4galt2
   MetaNetX MNXR99815

5. N-acetyllactosaminide beta-1,3-N-acetylglucosaminyltransferase, Golgi apparatus (AG13T2g)
   Keratan sulfate II biosynthesis, precursor 4 + UDP-N-acetyl-D-glucosamine → H+ + Keratan sulfate II biosynthesis, precursor 5 + UDP  (golgi apparatus)
   Genes: B3gnt2 or B3gnt4 or B4gat1 or B3gnt7 or B3gntl1 or B3gnt3 or 103161689 or B3gnt8
   MetaNetX MNXR95516

6. Beta-N-acetylglucosaminylglycopeptide beta-1,4-galactosyltransferase, Golgi (G14T14g)
   Keratan sulfate I biosynthesis, precursor 26 + UDPgalactose → H+ + Keratan sulfate I biosynthesis, precursor 27 + UDP  (golgi apparatus)
   Genes: B4galt5 or B4galt1 or B4galt3 or B4galt2
   MetaNetX MNXR99806

7. N-acetyllactosaminide beta-1,3-N-acetylglucosaminyltransferase, Golgi apparatus (AG13T13g)
   Keratan sulfate I biosynthesis, precursor 27 + UDP-N-acetyl-D-glucosamine → H+ + Keratan sulfate I biosynthesis, precursor 28 + UDP  (golgi apparatus)
   Genes: B3gnt2 or B3gnt4 or B4gat1 or B3gnt7 or B3gntl1 or B3gnt3 or 103161689 or B3gnt8
   MetaNetX MNXR95509

8. Beta-N-acetylglucosaminylglycopeptide beta-1,4-galactosyltransferase, Golgi (G14T10g)
   Keratan sulfate I biosynthesis, precursor 14 + UDPgalactose → H+ + Keratan sulfate I biosynthesis, precursor 15 + UDP  (golgi apparatus)
   Genes: B4galt5 or B4galt1 or B4galt3 or B4galt2
   MetaNetX MNXR99802

9. N-acetyllactosaminide beta-1,3-N-acetylglucosaminyltransferase, Golgi apparatus (AG13T9g)
   Keratan sulfate I biosynthesis, precursor 15 + UDP-N-acetyl-D-glucosamine → H+ + Keratan sulfate I biosynthesis, precursor 16 + UDP  (golgi apparatus)
   Genes: B3gnt2 or B3gnt4 or B4gat1 or B3gnt7 or B3gntl1 or B3gnt3 or 103161689 or B3gnt8
   MetaNetX MNXR95523

10. Beta-N-acetylglucosaminylglycopeptide beta-1,4-galactosyltransferase, Golgi (G14T11g)
   Keratan sulfate I biosynthesis, precursor 17 + UDPgalactose → H+ + Keratan sulfate I biosynthesis, precursor 18 + UDP  (golgi apparatus)
   Genes: B4galt5 or B4galt1 or B4galt3 or B4galt2
   MetaNetX MNXR99803

11. N-acetyllactosaminide beta-1,3-N-acetylglucosaminyltransferase, Golgi apparatus (AG13T10g)
   Keratan sulfate I biosynthesis, precursor 18 + UDP-N-acetyl-D-glucosamine → H+ + Keratan sulfate I biosynthesis, precursor 19 + UDP  (golgi apparatus)
   Genes: B3gnt2 or B3gnt4 or B4gat1 or B3gnt7 or B3gntl1 or B3gnt3 or 103161689 or B3gnt8
   MetaNetX MNXR95506

12. Beta-N-acetylglucosaminylglycopeptide beta-1,4-galactosyltransferase, Golgi (G14T12g)
   Keratan sulfate I biosynthesis, precursor 20 + UDPgalactose → H+ + Keratan sulfate I biosynthesis, precursor 21 + UDP  (golgi apparatus)
   Genes: B4galt5 or B4galt1 or B4galt3 or B4galt2
   MetaNetX MNXR99804

13. N-acetyllactosaminide beta-1,3-N-acetylglucosaminyltransferase, Golgi apparatus (AG13T11g)
   Keratan sulfate I biosynthesis, precursor 21 + UDP-N-acetyl-D-glucosamine → H+ + Keratan sulfate I biosynthesis, precursor 22 + UDP  (golgi apparatus)
   Genes: B3gnt2 or B3gnt4 or B4gat1 or B3gnt7 or B3gntl1 or B3gnt3 or 103161689 or B3gnt8
   MetaNetX MNXR95507

14. Beta-N-acetylglucosaminylglycopeptide beta-1,4-galactosyltransferase, Golgi (G14T15g)
   Keratan sulfate I biosynthesis, precursor 29 + UDPgalactose → H+ + Keratan sulfate I biosynthesis, precursor 30 + UDP  (golgi apparatus)
   Genes: B4galt5 or B4galt1 or B4galt3 or B4galt2
   MetaNetX MNXR99807

15. N-acetyllactosaminide beta-1,3-N-acetylglucosaminyltransferase, Golgi apparatus (AG13T14g)
   Keratan sulfate I biosynthesis, precursor 30 + UDP-N-acetyl-D-glucosamine → H+ + Keratan sulfate I biosynthesis, precursor 31 + UDP  (golgi apparatus)
   Genes: B3gnt2 or B3gnt4 or B4gat1 or B3gnt7 or B3gntl1 or B3gnt3 or 103161689 or B3gnt8
   MetaNetX MNXR95510

16. Beta-N-acetylglucosaminylglycopeptide beta-1,4-galactosyltransferase, Golgi (G14T13g)
   Keratan sulfate I biosynthesis, precursor 23 + UDPgalactose → H+ + Keratan sulfate I biosynthesis, precursor 24 + UDP  (golgi apparatus)
   Genes: B4galt5 or B4galt1 or B4galt3 or B4galt2
   MetaNetX MNXR99805

17. N-acetyllactosaminide beta-1,3-N-acetylglucosaminyltransferase, Golgi apparatus (AG13T12g)
   Keratan sulfate I biosynthesis, precursor 24 + UDP-N-acetyl-D-glucosamine → H+ + Keratan sulfate I biosynthesis, precursor 25 + UDP  (golgi apparatus)
   Genes: B3gnt2 or B3gnt4 or B4gat1 or B3gnt7 or B3gntl1 or B3gnt3 or 103161689 or B3gnt8
   MetaNetX MNXR95508

18. Beta-N-acetylglucosaminylglycopeptide beta-1,4-galactosyltransferase, Golgi (G14T16g)
   Keratan sulfate I biosynthesis, precursor 32 + UDPgalactose → H+ + Keratan sulfate I biosynthesis, precursor 33 + UDP  (golgi apparatus)
   Genes: B4galt5 or B4galt1 or B4galt3 or B4galt2
   MetaNetX MNXR99808

19. N-acetyllactosaminide beta-1,3-N-acetylglucosaminyltransferase, Golgi apparatus (AG13T15g)
   Keratan sulfate I biosynthesis, precursor 33 + UDP-N-acetyl-D-glucosamine → H+ + Keratan sulfate I biosynthesis, precursor 34 + UDP  (golgi apparatus)
   Genes: B3gnt2 or B3gnt4 or B4gat1 or B3gnt7 or B3gntl1 or B3gnt3 or 103161689 or B3gnt8
   MetaNetX MNXR95511

20. Beta-N-acetylglucosaminylglycopeptide beta-1,4-galactosyltransferase, Golgi (G14T17g)
   Keratan sulfate I biosynthesis, precursor 35 + UDPgalactose → H+ + Keratan sulfate I biosynthesis, precursor 36 + UDP  (golgi apparatus)
   Genes: B4galt5 or B4galt1 or B4galt3 or B4galt2
   MetaNetX MNXR99809

21. Beta-N-acetylglucosaminylglycopeptide beta-1,4-galactosyltransferase, Golgi (G14T18g)
   Core4 g + 2 UDPgalactose → 2 H+ + Keratan sulfate II biosynthesis, precursor 1 + 2 UDP  (golgi apparatus)
   Genes: B4galt5 or B4galt1 or B4galt3 or B4galt2
   MetaNetX MNXR99810

22. Beta-galactoside alpha-2,3-sialyltransferase (S23T4g)
   CMP-N-acetylneuraminate + Keratan sulfate II biosynthesis, precursor 1 → CMP + H+ + Keratan sulfate II boisynthesis, precursor 2  (golgi apparatus)
   Genes: St3gal4 or LOC100754088 or St3gal2
   MetaNetX MNXR104125

23. N-acetyllactosaminide beta-1,3-N-acetylglucosaminyltransferase, Golgi apparatus (AG13T16g)
   Keratan sulfate II boisynthesis, precursor 2 + UDP-N-acetyl-D-glucosamine → H+ + Keratan sulfate II biosynthesis, precursor 3 + UDP  (golgi apparatus)
   Genes: B3gnt2 or B3gnt4 or B4gat1 or B3gnt7 or B3gntl1 or B3gnt3 or 103161689 or B3gnt8
   MetaNetX MNXR95512

24. Beta-N-acetylglucosaminylglycopeptide beta-1,4-galactosyltransferase, Golgi (G14T19g)
   Keratan sulfate II biosynthesis, precursor 3 + UDPgalactose → H+ + Keratan sulfate II biosynthesis, precursor 4 + UDP  (golgi apparatus)
   Genes: B4galt5 or B4galt1 or B4galt3 or B4galt2
   MetaNetX MNXR99811

25. N-acetyllactosaminide beta-1,3-N-acetylglucosaminyltransferase, Golgi apparatus (AG13T17g)
   Keratan sulfate II biosynthesis, precursor 4 + UDP-N-acetyl-D-glucosamine → H+ + Keratan sulfate II biosynthesis, precursor 5 + UDP  (golgi apparatus)
   Genes: B3gnt2 or B3gnt4 or B4gat1 or B3gnt7 or B3gntl1 or B3gnt3 or 103161689 or B3gnt8
   MetaNetX MNXR95513

26. Beta-N-acetylglucosaminylglycopeptide beta-1,4-galactosyltransferase, Golgi (G14T20g)
   Keratan sulfate II biosynthesis, precursor 6 + UDPgalactose → H+ + Keratan sulfate II biosynthesis, precursor 7 + UDP  (golgi apparatus)
   Genes: B4galt5 or B4galt1 or B4galt3 or B4galt2
   MetaNetX MNXR99812

27. N-acetyllactosaminide beta-1,3-N-acetylglucosaminyltransferase, Golgi apparatus (AG13T18g)
   Keratan sulfate II biosynthesis, precursor 7 + UDP-N-acetyl-D-glucosamine → H+ + Keratan sulfate II biosynthesis, precursor 8 + UDP  (golgi apparatus)
   Genes: B3gnt2 or B3gnt4 or B4gat1 or B3gnt7 or B3gntl1 or B3gnt3 or 103161689 or B3gnt8
   MetaNetX MNXR95514

28. Beta-N-acetylglucosaminylglycopeptide beta-1,4-galactosyltransferase, Golgi (G14T21g)
   Keratan sulfate II biosynthesis, precursor 9 + UDPgalactose → H+ + Keratan sulfate II biosynthesis, precursor 10 + UDP  (golgi apparatus)
   Genes: B4galt5 or B4galt1 or B4galt3 or B4galt2
   MetaNetX MNXR99813

29. Beta-N-acetylglucosaminylglycopeptide beta-1,4-galactosyltransferase, Golgi (G14T4g)
   Keratan sulfate II biosynthesis, precursor 6 + UDPgalactose → H+ + Keratan sulfate II biosynthesis, precursor 7 + UDP  (golgi apparatus)
   Genes: B4galt5 or B4galt1 or B4galt3 or B4galt2
   MetaNetX MNXR99816

30. N-acetyllactosaminide beta-1,3-N-acetylglucosaminyltransferase, Golgi apparatus (AG13T3g)
   Keratan sulfate II biosynthesis, precursor 7 + UDP-N-acetyl-D-glucosamine → H+ + Keratan sulfate II biosynthesis, precursor 8 + UDP  (golgi apparatus)
   Genes: B3gnt2 or B3gnt4 or B4gat1 or B3gnt7 or B3gntl1 or B3gnt3 or 103161689 or B3gnt8
   MetaNetX MNXR95517

31. Beta-N-acetylglucosaminylglycopeptide beta-1,4-galactosyltransferase, Golgi (G14T5g)
   Keratan sulfate II biosynthesis, precursor 9 + UDPgalactose → H+ + Keratan sulfate II biosynthesis, precursor 10 + UDP  (golgi apparatus)
   Genes: B4galt5 or B4galt1 or B4galt3 or B4galt2
   MetaNetX MNXR99817

32. Beta-N-acetylglucosaminylglycopeptide beta-1,4-galactosyltransferase, Golgi (G14T7g)
   Keratan sulfate I biosynthesis, precursor 5 + UDPgalactose → H+ + Keratan sulfate I biosynthesis, precursor 6 + UDP  (golgi apparatus)
   Genes: B4galt5 or B4galt1 or B4galt3 or B4galt2
   MetaNetX MNXR99819

33. N-acetyllactosaminide beta-1,3-N-acetylglucosaminyltransferase, Golgi apparatus (AG13T6g)
   Keratan sulfate I biosynthesis, precursor 6 + UDP-N-acetyl-D-glucosamine → H+ + Keratan sulfate I biosynthesis, precursor 7 + UDP  (golgi apparatus)
   Genes: B3gnt2 or B3gnt4 or B4gat1 or B3gnt7 or B3gntl1 or B3gnt3 or 103161689 or B3gnt8
   MetaNetX MNXR95520

34. Beta-N-acetylglucosaminylglycopeptide beta-1,4-galactosyltransferase, Golgi (G14T8g)
   Keratan sulfate I biosynthesis, precursor 8 + UDPgalactose → H+ + Keratan sulfate I biosynthesis, precursor 9 + UDP  (golgi apparatus)
   Genes: B4galt5 or B4galt1 or B4galt3 or B4galt2
   MetaNetX MNXR99820

35. N-acetyllactosaminide beta-1,3-N-acetylglucosaminyltransferase, Golgi apparatus (AG13T7g)
   Keratan sulfate I biosynthesis, precursor 9 + UDP-N-acetyl-D-glucosamine → H+ + Keratan sulfate I biosynthesis, precursor 10 + UDP  (golgi apparatus)
   Genes: B3gnt2 or B3gnt4 or B4gat1 or B3gnt7 or B3gntl1 or B3gnt3 or 103161689 or B3gnt8
   MetaNetX MNXR95521

36. Beta-N-acetylglucosaminylglycopeptide beta-1,4-galactosyltransferase, Golgi (G14T9g)
   Keratan sulfate I biosynthesis, precursor 11 + UDPgalactose → H+ + Keratan sulfate I biosynthesis, precursor 12 + UDP  (golgi apparatus)
   Genes: B4galt5 or B4galt1 or B4galt3 or B4galt2
   MetaNetX MNXR99821

37. N-acetyllactosaminide beta-1,3-N-acetylglucosaminyltransferase, Golgi apparatus (AG13T8g)
   Keratan sulfate I biosynthesis, precursor 12 + UDP-N-acetyl-D-glucosamine → H+ + Keratan sulfate I biosynthesis, precursor 13 + UDP  (golgi apparatus)
   Genes: B3gnt2 or B3gnt4 or B4gat1 or B3gnt7 or B3gntl1 or B3gnt3 or 103161689 or B3gnt8
   MetaNetX MNXR95522

38. Beta-galactoside alpha-2,3-sialyltransferase (complex N-glycan) (S23T3g)
   CMP-N-acetylneuraminate + {[galactosyl-(1,4)-N-Acetyl-glucosaminyl-(1,2)-mannosyl-(1,3)-],[N-acetyl-glucosaminyl-(1,2)-mannosyl-(1,6)-]mannosyl-(1,4)-N-acetyl-glucosaminyl-(1,4)-[fucosyl-(1,6)]-N-acetyl-glucosaminyl}asparagine → CMP + H+ + Keratan sulfate I biosynthesis, precursor 1  (golgi apparatus)
   Genes: St3gal3
   MetaNetX MNXR104124

39. N-acetyllactosaminide beta-1,3-N-acetylglucosaminyltransferase, Golgi apparatus (AG13T4g)
   Keratan sulfate I biosynthesis, precursor 1 + UDP-N-acetyl-D-glucosamine → H+ + Keratan sulfate I biosynthesis, precursor 2 + UDP  (golgi apparatus)
   Genes: B3gnt2 or B3gnt4 or B4gat1 or B3gnt7 or B3gntl1 or B3gnt3 or 103161689 or B3gnt8
   MetaNetX MNXR95518

40. Beta-N-acetylglucosaminylglycopeptide beta-1,4-galactosyltransferase, Golgi (G14T6g)
   Keratan sulfate I biosynthesis, precursor 2 + UDPgalactose → H+ + Keratan sulfate I biosynthesis, precursor 3 + UDP  (golgi apparatus)
   Genes: B4galt5 or B4galt1 or B4galt3 or B4galt2
   MetaNetX MNXR99818

41. N-acetyllactosaminide beta-1,3-N-acetylglucosaminyltransferase, Golgi apparatus (AG13T5g)
   Keratan sulfate I biosynthesis, precursor 3 + UDP-N-acetyl-D-glucosamine → H+ + Keratan sulfate I biosynthesis, precursor 4 + UDP  (golgi apparatus)
   Genes: B3gnt2 or B3gnt4 or B4gat1 or B3gnt7 or B3gntl1 or B3gnt3 or 103161689 or B3gnt8
   MetaNetX MNXR95519